Reactions recorded in BMDB (Bos taurus)

DG(15:0/20:4(5Z,8Z,11Z,14Z)/0:0) + Docosanoyl-CoA => TG(15:0/20:4(5Z,8Z,11Z,14Z)/22:0) + Coenzyme A; enzyme: diacylglycerol o-acyltransferase 1
DG(15:0/20:4(5Z,8Z,11Z,14Z)/0:0) + Erucoyl-CoA => TG(15:0/20:4(5Z,8Z,11Z,14Z)/22:1(13Z)) + Coenzyme A; enzyme: diacylglycerol o-acyltransferase 1
DG(15:0/20:4(5Z,8Z,11Z,14Z)/0:0) + Clupanodonyl CoA => TG(15:0/20:4(5Z,8Z,11Z,14Z)/22:5(7Z,10Z,13Z,16Z,19Z)) + Coenzyme A; enzyme: diacylglycerol o-acyltransferase 1
DG(15:0/20:4(5Z,8Z,11Z,14Z)/0:0) + Tetracosanoyl-CoA => TG(15:0/20:4(5Z,8Z,11Z,14Z)/24:0) + Coenzyme A; enzyme: diacylglycerol o-acyltransferase 1
DG(15:0/20:4(8Z,11Z,14Z,17Z)/0:0) + Docosanoyl-CoA => TG(15:0/20:4(8Z,11Z,14Z,17Z)/22:0) + Coenzyme A; enzyme: diacylglycerol o-acyltransferase 1
DG(15:0/20:4(8Z,11Z,14Z,17Z)/0:0) + Erucoyl-CoA => TG(15:0/20:4(8Z,11Z,14Z,17Z)/22:1(13Z)) + Coenzyme A; enzyme: diacylglycerol o-acyltransferase 1
DG(15:0/20:4(8Z,11Z,14Z,17Z)/0:0) + Clupanodonyl CoA => TG(15:0/20:4(8Z,11Z,14Z,17Z)/22:5(7Z,10Z,13Z,16Z,19Z)) + Coenzyme A; enzyme: diacylglycerol o-acyltransferase 1
DG(15:0/20:4(8Z,11Z,14Z,17Z)/0:0) + Tetracosanoyl-CoA => TG(15:0/20:4(8Z,11Z,14Z,17Z)/24:0) + Coenzyme A; enzyme: diacylglycerol o-acyltransferase 1
DG(15:0/20:5(5Z,8Z,11Z,14Z,17Z)/0:0) + Docosanoyl-CoA => TG(15:0/20:5(5Z,8Z,11Z,14Z,17Z)/22:0) + Coenzyme A; enzyme: diacylglycerol o-acyltransferase 1
DG(15:0/20:5(5Z,8Z,11Z,14Z,17Z)/0:0) + Erucoyl-CoA => TG(15:0/20:5(5Z,8Z,11Z,14Z,17Z)/22:1(13Z)) + Coenzyme A; enzyme: diacylglycerol o-acyltransferase 1
DG(15:0/20:5(5Z,8Z,11Z,14Z,17Z)/0:0) + Clupanodonyl CoA => TG(15:0/20:5(5Z,8Z,11Z,14Z,17Z)/22:5(7Z,10Z,13Z,16Z,19Z)) + Coenzyme A; enzyme: diacylglycerol o-acyltransferase 1
DG(15:0/20:5(5Z,8Z,11Z,14Z,17Z)/0:0) + Tetracosanoyl-CoA => TG(15:0/20:5(5Z,8Z,11Z,14Z,17Z)/24:0) + Coenzyme A; enzyme: diacylglycerol o-acyltransferase 1
DG(15:0/22:0/0:0) + Docosanoyl-CoA => TG(15:0/22:0/22:0) + Coenzyme A; enzyme: diacylglycerol o-acyltransferase 1
DG(15:0/22:0/0:0) + Erucoyl-CoA => TG(15:0/22:0/22:1(13Z)) + Coenzyme A; enzyme: diacylglycerol o-acyltransferase 1
DG(15:0/22:0/0:0) + Clupanodonyl CoA => TG(15:0/22:0/22:5(7Z,10Z,13Z,16Z,19Z)) + Coenzyme A; enzyme: diacylglycerol o-acyltransferase 1
DG(15:0/22:0/0:0) + Tetracosanoyl-CoA => TG(15:0/22:0/24:0) + Coenzyme A; enzyme: diacylglycerol o-acyltransferase 1
DG(15:0/22:1(13Z)/0:0) + Erucoyl-CoA => TG(15:0/22:1(13Z)/22:1(13Z)) + Coenzyme A; enzyme: diacylglycerol o-acyltransferase 1
DG(15:0/22:1(13Z)/0:0) + Clupanodonyl CoA => TG(15:0/22:1(13Z)/22:5(7Z,10Z,13Z,16Z,19Z)) + Coenzyme A; enzyme: diacylglycerol o-acyltransferase 1
DG(15:0/22:1(13Z)/0:0) + Tetracosanoyl-CoA => TG(15:0/22:1(13Z)/24:0) + Coenzyme A; enzyme: diacylglycerol o-acyltransferase 1
DG(15:0/22:2(13Z,16Z)/0:0) + Clupanodonyl CoA => TG(15:0/22:2(13Z,16Z)/22:5(7Z,10Z,13Z,16Z,19Z)) + Coenzyme A; enzyme: diacylglycerol o-acyltransferase 1
DG(15:0/22:2(13Z,16Z)/0:0) + Tetracosanoyl-CoA => TG(15:0/22:2(13Z,16Z)/24:0) + Coenzyme A; enzyme: diacylglycerol o-acyltransferase 1
DG(15:0/22:4(7Z,10Z,13Z,16Z)/0:0) + Clupanodonyl CoA => TG(15:0/22:4(7Z,10Z,13Z,16Z)/22:5(7Z,10Z,13Z,16Z,19Z)) + Coenzyme A; enzyme: diacylglycerol o-acyltransferase 1
DG(15:0/22:4(7Z,10Z,13Z,16Z)/0:0) + Tetracosanoyl-CoA => TG(15:0/22:4(7Z,10Z,13Z,16Z)/24:0) + Coenzyme A; enzyme: diacylglycerol o-acyltransferase 1
DG(15:0/22:5(4Z,7Z,10Z,13Z,16Z)/0:0) + Clupanodonyl CoA => TG(15:0/22:5(4Z,7Z,10Z,13Z,16Z)/22:5(7Z,10Z,13Z,16Z,19Z)) + Coenzyme A; enzyme: diacylglycerol o-acyltransferase 1
DG(15:0/22:5(4Z,7Z,10Z,13Z,16Z)/0:0) + Tetracosanoyl-CoA => TG(15:0/22:5(4Z,7Z,10Z,13Z,16Z)/24:0) + Coenzyme A; enzyme: diacylglycerol o-acyltransferase 1
DG(15:0/22:5(7Z,10Z,13Z,16Z,19Z)/0:0) + Clupanodonyl CoA => TG(15:0/22:5(7Z,10Z,13Z,16Z,19Z)/22:5(7Z,10Z,13Z,16Z,19Z)) + Coenzyme A; enzyme: diacylglycerol o-acyltransferase 1
DG(15:0/22:5(7Z,10Z,13Z,16Z,19Z)/0:0) + Tetracosanoyl-CoA => TG(15:0/22:5(7Z,10Z,13Z,16Z,19Z)/24:0) + Coenzyme A; enzyme: diacylglycerol o-acyltransferase 1
DG(15:0/22:6(4Z,7Z,10Z,13Z,16Z,19Z)/0:0) + Tetracosanoyl-CoA => TG(15:0/22:6(4Z,7Z,10Z,13Z,16Z,19Z)/24:0) + Coenzyme A; enzyme: diacylglycerol o-acyltransferase 1
DG(15:0/24:0/0:0) + Tetracosanoyl-CoA => TG(15:0/24:0/24:0) + Coenzyme A; enzyme: diacylglycerol o-acyltransferase 1
DG(16:0/16:0/0:0) + Palmityl-CoA => TG(16:0/16:0/16:0)[iso] + Coenzyme A; enzyme: diacylglycerol o-acyltransferase 1
DG(16:0/16:0/0:0) + Palmitoleyl CoA => TG(16:0/16:0/16:1(9Z)) + Coenzyme A; enzyme: diacylglycerol o-acyltransferase 1
DG(16:0/16:0/0:0) + Stearoyl-CoA => TG(16:0/16:0/18:0)[iso3] + Coenzyme A; enzyme: diacylglycerol o-acyltransferase 1
DG(16:0/16:0/0:0) + Oleoyl-CoA => TG(16:0/16:0/18:1(9Z)) + Coenzyme A; enzyme: diacylglycerol o-acyltransferase 1
DG(16:0/16:0/0:0) + Gamma-linolenoyl-CoA => TG(16:0/16:0/18:3(6Z,9Z,12Z))[iso3] + Coenzyme A; enzyme: diacylglycerol o-acyltransferase 1
DG(16:0/16:0/0:0) + Eicosanoyl-CoA => TG(16:0/16:0/20:0)[iso3] + Coenzyme A; enzyme: diacylglycerol o-acyltransferase 1
DG(16:0/16:0/0:0) + Gondoyl-CoA => TG(16:0/16:0/20:1(11Z)) + Coenzyme A; enzyme: diacylglycerol o-acyltransferase 1
DG(16:0/16:0/0:0) + 5Z,8Z,11Z,14Z-eicosatetraenonyl-CoA => TG(16:0/16:0/20:4(5Z,8Z,11Z,14Z)) + Coenzyme A; enzyme: diacylglycerol o-acyltransferase 1
DG(16:0/16:0/0:0) + Docosanoyl-CoA => TG(16:0/16:0/22:0) + Coenzyme A; enzyme: diacylglycerol o-acyltransferase 1
DG(16:0/16:0/0:0) + Erucoyl-CoA => TG(16:0/16:0/22:1(13Z)) + Coenzyme A; enzyme: diacylglycerol o-acyltransferase 1
DG(16:0/16:0/0:0) + Clupanodonyl CoA => TG(16:0/16:0/22:5(7Z,10Z,13Z,16Z,19Z))[iso3] + Coenzyme A; enzyme: diacylglycerol o-acyltransferase 1
DG(16:0/16:0/0:0) + Tetracosanoyl-CoA => TG(16:0/16:0/24:0) + Coenzyme A; enzyme: diacylglycerol o-acyltransferase 1
DG(16:0/16:1(9Z)/0:0) + Palmitoleyl CoA => TG(16:0/16:1(9Z)/16:1(9Z)) + Coenzyme A; enzyme: diacylglycerol o-acyltransferase 1
DG(16:0/16:1(9Z)/0:0) + Stearoyl-CoA => TG(16:0/16:1(9Z)/18:0) + Coenzyme A; enzyme: diacylglycerol o-acyltransferase 1
DG(16:0/16:1(9Z)/0:0) + Oleoyl-CoA => TG(16:0/16:1(9Z)/18:1(9Z)) + Coenzyme A; enzyme: diacylglycerol o-acyltransferase 1
DG(16:0/16:1(9Z)/0:0) + Gamma-linolenoyl-CoA => TG(16:0/16:1(9Z)/18:3(6Z,9Z,12Z))[iso6] + Coenzyme A; enzyme: diacylglycerol o-acyltransferase 1
DG(16:0/16:1(9Z)/0:0) + Eicosanoyl-CoA => TG(16:0/16:1(9Z)/20:0) + Coenzyme A; enzyme: diacylglycerol o-acyltransferase 1
DG(16:0/16:1(9Z)/0:0) + Gondoyl-CoA => TG(16:0/16:1(9Z)/20:1(11Z)) + Coenzyme A; enzyme: diacylglycerol o-acyltransferase 1
DG(16:0/16:1(9Z)/0:0) + 5Z,8Z,11Z,14Z-eicosatetraenonyl-CoA => TG(16:0/16:1(9Z)/20:4(5Z,8Z,11Z,14Z)) + Coenzyme A; enzyme: diacylglycerol o-acyltransferase 1
DG(16:0/16:1(9Z)/0:0) + Docosanoyl-CoA => TG(16:0/16:1(9Z)/22:0) + Coenzyme A; enzyme: diacylglycerol o-acyltransferase 1
DG(16:0/16:1(9Z)/0:0) + Erucoyl-CoA => TG(16:0/16:1(9Z)/22:1(13Z))[iso6] + Coenzyme A; enzyme: diacylglycerol o-acyltransferase 1
DG(16:0/16:1(9Z)/0:0) + Clupanodonyl CoA => TG(16:0/16:1(9Z)/22:5(7Z,10Z,13Z,16Z,19Z))[iso6] + Coenzyme A; enzyme: diacylglycerol o-acyltransferase 1
DG(16:0/16:1(9Z)/0:0) + Tetracosanoyl-CoA => TG(16:0/16:1(9Z)/24:0) + Coenzyme A; enzyme: diacylglycerol o-acyltransferase 1
DG(16:0/18:0/0:0) + Stearoyl-CoA => TG(16:0/18:0/18:0)[iso3] + Coenzyme A; enzyme: diacylglycerol o-acyltransferase 1
DG(16:0/18:0/0:0) + Oleoyl-CoA => TG(16:0/18:0/18:1(9Z)) + Coenzyme A; enzyme: diacylglycerol o-acyltransferase 1
DG(16:0/18:0/0:0) + Gamma-linolenoyl-CoA => TG(16:0/18:0/18:3(6Z,9Z,12Z))[iso6] + Coenzyme A; enzyme: diacylglycerol o-acyltransferase 1
DG(16:0/18:0/0:0) + Eicosanoyl-CoA => TG(16:0/18:0/20:0)[iso6] + Coenzyme A; enzyme: diacylglycerol o-acyltransferase 1
DG(16:0/18:0/0:0) + Gondoyl-CoA => TG(16:0/18:0/20:1(11Z)) + Coenzyme A; enzyme: diacylglycerol o-acyltransferase 1
DG(16:0/18:0/0:0) + 5Z,8Z,11Z,14Z-eicosatetraenonyl-CoA => TG(16:0/18:0/20:4(5Z,8Z,11Z,14Z)) + Coenzyme A; enzyme: diacylglycerol o-acyltransferase 1
DG(16:0/18:0/0:0) + Docosanoyl-CoA => TG(16:0/18:0/22:0) + Coenzyme A; enzyme: diacylglycerol o-acyltransferase 1
DG(16:0/18:0/0:0) + Erucoyl-CoA => TG(16:0/18:0/22:1(13Z)) + Coenzyme A; enzyme: diacylglycerol o-acyltransferase 1